Equation: streptomycin 6-phosphate + H2O = streptomycin + phosphate
Participants:
- streptomycin 6-phosphate [streptomycin 6-phosphate(1+)]: CHEBI:57787; formula C21H41N7O15P, charge 1; SMILES C[NH2+][C@@H]1[C@H](O[C@H]2[C@H](O[C@H]3[C@H](O)[C@@H](OP(=O)([O-])[O-])[C@H](NC(N)=[NH2+])[C@@H](O)[C@@H]3NC(N)=[NH2+])O[C@@H](C)[C@]2(O)C=O)O[C@@H](CO)[C@H](O)[C@H]1O
- H2O [water]: CHEBI:15377; formula H2O, charge 0; SMILES O
- streptomycin [streptomycin(3+)]: CHEBI:58007; formula C21H42N7O12, charge 3; SMILES C[NH2+][C@@H]1[C@H](O[C@H]2[C@H](O[C@H]3[C@H](O)[C@@H](O)[C@H](NC(N)=[NH2+])[C@@H](O)[C@@H]3NC(N)=[NH2+])O[C@@H](C)[C@]2(O)C=O)O[C@@H](CO)[C@H](O)[C@H]1O
- phosphate [hydrogenphosphate]: CHEBI:43474; formula HO4P, charge -2; SMILES O=P([O-])([O-])O
Reaction SMILES (left to right): C[NH2+][C@@H]1[C@H](O[C@H]2[C@H](O[C@H]3[C@H](O)[C@@H](OP(=O)([O-])[O-])[C@H](NC(N)=[NH2+])[C@@H](O)[C@@H]3NC(N)=[NH2+])O[C@@H](C)[C@]2(O)C=O)O[C@@H](CO)[C@H](O)[C@H]1O.[H]O[H]>>C[NH2+][C@@H]1[C@H](O[C@H]2[C@H](O[C@H]3[C@H](O)[C@@H](O)[C@H](NC(N)=[NH2+])[C@@H](O)[C@@H]3NC(N)=[NH2+])O[C@@H](C)[C@]2(O)C=O)O[C@@H](CO)[C@H](O)[C@H]1O.O=P([O-])([O-])O
Status: approved, chemically balanced.

Enzymes curated in Swiss-Prot (1 proteins, 1 organisms):
- Streptomyces griseus: strK (P09401)

Literature: PMID:4121457, PMID:4331203

Enzyme classification: EC 3.1.3.39, streptomycin-6-phosphatase
Gene Ontology function: GO:0050301 streptomycin-6-phosphatase activity
Cross-references: MetaCyc STREPTOMYCIN-6-PHOSPHATASE-RXN; KEGG R02228
Rhea entry RHEA:10688.
